(3E)-dec-3-enoyl-CoA (cpd32438) in ModelSEED biochemistry

formula C31H48N7O17P3S, charge -4, mass 915.738; SMILES CCCCCC/C=C/CC(=O)SCCNC(=O)CCNC(=O)[C@H](O)C(C)(C)COP(=O)([O-])OP(=O)([O-])OC[C@H]1O[C@@H](n2cnc3c(N)ncnc32)[C@H](O)[C@@H]1OP(=O)([O-])[O-]; InChIKey CQGVNMQHZQJNII-ZJZQAHHTSA-J

Synonyms: (3E)-decenoyl-CoA; 3-trans-decenoyl-CoA; 3E-decenoyl-CoA; trans-dec-3-enoyl-CoA; trans-3-decenoyl-CoA(4-)

MetaCyc CPD-15692; ChEBI 84793

Formed in:
- NADPH + H+ + trans,trans-2,4-decadienoyl-CoA => NADP + (3E)-dec-3-enoyl-CoA (rxn51991)
Consumed in:
- Acetyl-CoA + (3E)-dec-3-enoyl-CoA <=> CoA + (5E)-3-oxo-dodec-5-enoyl-CoA (rxn42813)
- (3E)-dec-3-enoyl-CoA <=> (2E)-Decenoyl-CoA (rxn44585)